An enzyme

Reaction
(1) 2 putrescine = sym-homospermidine + NH3
(2) spermidine + putrescine = sym-homospermidine + propane-1,3-diamine

Reactions in KEGG
2 Putrescine <=> sym-Homospermidine + Ammonia (R00018)
Putrescine + Spermidine <=> sym-Homospermidine + 1,3-Diaminopropane (R01919)

Substrates
putrescine; spermidine

Products
sym-homospermidine; NH3; propane-1,3-diamine

Pathways
Tropane, piperidine and pyridine alkaloid biosynthesis (map00960)
Biosynthesis of secondary metabolites (map01110)

Name of this enzyme: homospermidine synthase
EC 2.5.1.44
Class: Transferases > Transferring alkyl or aryl groups, other than methyl groups > Transferring alkyl or aryl groups, other than methyl groups (only sub-subclass identified to date)
Systematic name: putrescine/spermidine:putrescine 4-aminobutyltransferase
Also called: putrescine:putrescine 4-aminobutyltransferase (ammonia-forming)

Comment
The reaction of this bacterial enzyme occurs in three steps, with some of the intermediates presumably remaining enzyme-bound: (a) NAD+-dependent dehydrogenation of either putrescine or spermidine, forming 4-iminobutan-1-amine or (E)-(4-aminobutylidene)(3-aminopropyl)amine, respectively, (b) attack by water forming 4-aminobutanal (and releasing ammonia or propane-1,3-diamine, respectively), and (c) condensation of 4-aminobutanal with putrescine, which forms homospermidine and restores NAD+. Differs from the eukaryotic enzyme EC 2.5.1.45, homospermidine synthase (spermidine-specific), which cannot use putrescine as donor of the aminobutyl group.

Orthologs
homospermidine synthase (hss, K00808)

History
EC 2.5.1.44 created 1999, modified 2001

References
Tait GH. The formation of homospermidine by an enzyme from Rhodopseudomonas viridis [proceedings] Biochem Soc Trans 7:199-201 (1979) PMID:437275
Yamamoto S et al. Purification and characterization of homospermidine synthase in Acinetobacter tartarogenes ATCC 31105. J Biochem (Tokyo) 114:45-9 (1993) PMID:8407874
Ober D et al. Homospermidine synthase of Rhodopseudomonas viridis: Substrate specificity and effects of the heterologously expressed enzyme on polyamine metabolism of Escherichia coli. J Gen Appl Microbiol 42:411-419 (1996)
Krossa S et al. Comprehensive Structural Characterization of the Bacterial Homospermidine Synthase-an Essential Enzyme of the Polyamine Metabolism. Sci Rep 6:19501 (2016) PMID:26776105
